Class: G protein-coupled receptor

Ligands:
Endogenous: oxytocin [OXT|Oxt|Oxt] (agonist, full agonist; pKi 6.1; rat; PMID 7774575)
Endogenous: oxytocin [OXT|Oxt|Oxt] (agonist, full agonist; pKi 6.9-8.3; human; PMID 8106369, 9884074, 9334232, 9322919, 9459574, 9264324, 10519430, 12660315)
Endogenous: vasopressin [AVP|Avp|Avp] (agonist, full agonist; pKi 8.4; rat; PMID 7774575)
Endogenous: vasopressin [AVP|Avp|Avp] (agonist, full agonist; pKi 8.5-9.3; human; PMID 8106369, 9884074, 9334232, 10780976, 9322919, 12446593, 9459574, 15084136, 9264324, 10866830, 9864265, 10519430)
Approved drug: desmopressin (agonist, full agonist; pKi 5.6; rat; PMID 7774575)
Approved drug: desmopressin (agonist, full agonist; pKi 7.0-7.7; human; PMID 9884074, 9334232, 10780976, 9322919, 15084136, 9264324)
Approved drug: atosiban (antagonist; pKi 8.3-8.5; human; PMID 10519430, 12660315, 14722330, 15880385)
Approved drug: conivaptan (antagonist; pKi 8.2-8.4; human; PMID 9884074, 9459574)
Approved drug: tolvaptan (antagonist; pKi 6.5; rat; PMID 9864265)
Approved drug: tolvaptan (antagonist; pKi 7.9; human; PMID 9864265)
DAVP (agonist, full agonist; pKi 6.1; rat; PMID 7774575)
F180 (agonist, full agonist, selective; pKd 7.9-8.3; human; PMID 10866830, 11934825)
LIT-001 (agonist; pKi 5.9; human; PMID 30199637)
LVP [AVP] (agonist, full agonist; pKi 8.6; human; PMID 9322919)
OPC-51803 (agonist, full agonist; pKi 6.1; human; PMID 10780976)
[3H]AVP (human, mouse, rat) (agonist, full agonist; pKd 8.6-10.2; human; PMID 8106369, 9884074, 9459574, 7774575, 11337500)
[3H]OT (human, mouse, rat) (agonist, full agonist; pKd 6.9; human; PMID 9334232)
[Phe3]OT (agonist, full agonist; pKi 6.3; rat; PMID 7774575)
[Thr4,Gly7]OT (agonist, full agonist; pKi 6.5-6.8; human; PMID 9884074, 9334232)
[Val4]AVP (agonist, full agonist; pKi 7.5; human; PMID 12446593)
arginine vasotocin (agonist, full agonist; pKi 8.5; rat; PMID 7774575)
arginine vasotocin (agonist, full agonist; pKi 8.3; human; PMID 9322919)
dAVP (agonist, full agonist; pKi 8.4; human; PMID 12446593, 15084136)
dVDAVP (agonist, full agonist; pKi 7.6-8.0; human; PMID 9322919, 12446593)
d[D-Phe2]AVP (agonist, full agonist; pKi 9.2; human; PMID 12446593)
d[Cha4,Dab8]VP (agonist, full agonist; pKi 5.4; rat; PMID 17300166)
d[Cha4]AVP (agonist, full agonist; pKi 7.1; human; PMID 12446593)
d[Cha4]LVP (agonist, full agonist; pKi 5.0; rat; PMID 17300166)
d[Leu4,Dap8]VP (agonist, full agonist; pKi 5.5; rat; PMID 17300166)
d[Leu4Lys8]VP (agonist, full agonist; pKi 5.4; rat; PMID 17300166)
d[Leu4]AVP (agonist, full agonist; pKi 7.4; human; PMID 15084136)
selepressin (agonist, full agonist, selective; pEC50 8.6; human; PMID 21411496)
3-N3-Phpa-LVA (antagonist; pKi 9.6; human; PMID 9334232)
L023103 (antagonist; pKi 7.4; human; PMID 16302826)
LS-192629 (antagonist; pKi 6.7; human; PMID 12660315)
OH-LVA (antagonist; pKi 9.3; human; PMID 9322919)
OPC-21268 (antagonist; pKi 5.1; human; PMID 9322919)
RWJ-351647 (antagonist; pKi 7.6; human; PMID 16620295)
Ro5028442 (antagonist, selective; pKi 9.0; human; PMID 25654260)
SRX246 (antagonist, selective; pKi 9.5; human; PMID 17234419, 23471831)
SSR126768A (antagonist; pKi 6.8; human; PMID 14722330)
YM 218 (antagonist; pKi 9.5; human; PMID 15661579)
YM 471 (antagonist; pKi 9.2; human; PMID 11429400)
[125I]3-N3-Phpa-LVA (antagonist; pKd 9.9; human; PMID 9334232)
[125I]OH-LVA (antagonist; pKd 10.3-10.4; human; PMID 10866830, 7774575)
[3H]d(CH2)5[Tyr(Me)2]AVP (antagonist; pKd 9.0; human)
[3H]relcovaptan (antagonist; pKd 8.5; human; PMID 8123034)
[D-Arg8]inotocin (antagonist, selective; pKi 8.9; human; PMID 28145450)
[Phaa1,D-Tyr(Et)2,Lys6,des-Gly9]AVP (antagonist; pKi 8.9-9.1; human; PMID 8106369, 9322919)
[Phaa1,D-Tyr(Et)2,Val4,Lys6,Tyr-NH28,des-Gly9]AVP (antagonist; pKi 8.5-8.6; human; PMID 8106369, 9322919)
[Phaa1,D-Tyr(Me)2,Arg6,Tyr-NH29]AVP (antagonist; pKi 9.1; human; PMID 9322919)
[Phaa1,D-Tyr2,Val4,Arg6,Arg-NH29]AVP (antagonist; pKi 9.2; human; PMID 9322919)
[tBaa1,D-Tyr(Et)2,Val4,Lys6,Arg-NH28,des-Gly9]AVP (antagonist; pKi 9.1; human; PMID 9322919)
balovaptan (antagonist, selective; pKd 8.6; human; PMID 31951127)
d(CH2)5[D-Ile2,Ile4,Ala-NH29]AVP (antagonist; pKi 7.5; human; PMID 9322919)
d(CH2)5[D-Ile2,Ile4,Ala-NH2]AVP (antagonist; pKi 7.2-7.3; human; PMID 8106369, 9322919)
d(CH2)5[D-Tyr(Et)2,Val4,Tyr-NH29]AVP (antagonist; pKi 9.1; human; PMID 10866830)
d(CH2)5[Tyr(Et)2,Val4,des-Gly9]AVP (antagonist; pKi 9.1; human; PMID 9884074)
d(CH2)5[Tyr(Me)2,Arg8]VP (antagonist; pKi 9.0; human)
d(CH2)5[Tyr(Me)2,Thr4,Phe(3125I,4N3)-NH29]OVT (antagonist; pKd 9.3; human; PMID 11337500)
d(CH2)5[Tyr(Me)2,Thr4,Phe(3I,4N3)-NH29]OVT (antagonist; pKi 8.9; human; PMID 11337500)
d(CH2)5[Tyr(Me)2,Thr4,Tyr(3125I)-NH29]OVT (antagonist; pKd 9.0; human; PMID 11337500)
d(CH2)5[Tyr(Me)2,Thr4,Tyr-NH29]OVT (antagonist; pKi 8.3-8.4; human; PMID 9322919, 15880385)
d(CH2)5[Tyr(Me)2,Thr4]OVT (antagonist; pKi 8.1; human; PMID 9322919)
d(CH2)5[Tyr(Me)2]AVP (antagonist; pKi 8.4-9.2; human; PMID 9884074, 9334232, 9322919, 9459574, 9264324, 10866830)
d[D-Pal2]AVP (antagonist; pKi 7.5-8.4; human; PMID 9322919, 12446593, 1649739)
d[Pen1,Tyr(Me)2]AVP (antagonist; pKi 9.1; human; PMID 9884074)
mozavaptan (antagonist; pKi 6.8-7.1; human; PMID 9884074, 9322919, 9864265)
mozavaptan (antagonist; pKi 6.3; rat; PMID 9864265)
nelivaptan (antagonist; pKi 7.0; human; PMID 11861823)
relcovaptan (antagonist, selective; pKi 8.1-9.3; human; PMID 8106369, 9884074, 10866830, 10519430, 16158071)
satavaptan (antagonist; pKi 6.5; human; PMID 9884074, 11429400)

Rank order of potency: vasopressin > oxytocin (Human)
Rank order of potency: vasopressin > oxytocin (Mouse)
Rank order of potency: vasopressin > oxytocin (Rat)

Target: V1A receptor
Family: Vasopressin and oxytocin receptors
Genes: human AVPR1A; mouse Avpr1a; rat Avpr1a